Organism: Saccharolobus solfataricus (strain ATCC 35092 / DSM 1617 / JCM 11322 / P2) (Sulfolobus solfataricus)

Sub-pathway: (S)-dihydroorotate from bicarbonate
Step 1 of 3: Carbamoyl phosphate synthase small chain, gene carA (SSO0640), UniProt Q59968, EC 6.3.5.5
  hydrogencarbonate + L-glutamine + 2 ATP + H2O = carbamoyl phosphate + L-glutamate + 2 ADP + phosphate + 2 H(+) [RHEA:18633]
  L-glutamine + H2O = L-glutamate + NH4(+) [RHEA:15889]
  Function: Small subunit of the glutamine-dependent carbamoyl phosphate synthetase (CPSase). CPSase catalyzes the formation of carbamoyl phosphate from the ammonia moiety of glutamine, carbonate, and phosphate donated by ATP, constituting the first step of 2 biosynthetic pathways, one leading to arginine and/or urea and the other to pyrimidine nucleotides. The small subunit (glutamine amidotransferase) binds and cleaves glutamine to supply the large subunit with the substrate ammonia.
  Evidence for the pathway: by sequence model
Step 1 of 3: Carbamoyl phosphate synthase large chain, gene carB (SSO0641), UniProt Q59969, EC 6.3.4.16, 6.3.5.5
  hydrogencarbonate + L-glutamine + 2 ATP + H2O = carbamoyl phosphate + L-glutamate + 2 ADP + phosphate + 2 H(+) [RHEA:18633]
  hydrogencarbonate + NH4(+) + 2 ATP = carbamoyl phosphate + 2 ADP + phosphate + 2 H(+) [RHEA:18029]
  Cofactors: Mg(2+), Mn(2+)
  Function: Large subunit of the glutamine-dependent carbamoyl phosphate synthetase (CPSase). CPSase catalyzes the formation of carbamoyl phosphate from the ammonia moiety of glutamine, carbonate, and phosphate donated by ATP, constituting the first step of 2 biosynthetic pathways, one leading to arginine and/or urea and the other to pyrimidine nucleotides. The large subunit (synthetase) binds the substrates ammonia (free or transferred from glutamine from the small subunit), hydrogencarbonate and ATP and carries out an ATP-coupled ligase reaction, activating hydrogencarbonate by forming carboxy phosphate which reacts with ammonia to form carbamoyl phosphate.
  Evidence for the pathway: by sequence model
Step 2 of 3: Aspartate carbamoyltransferase catalytic subunit, gene pyrB (SSO0614), UniProt Q9UX08, EC 2.1.3.2
  carbamoyl phosphate + L-aspartate = N-carbamoyl-L-aspartate + phosphate + H(+) [RHEA:20013]
  Function: Catalyzes the condensation of carbamoyl phosphate and aspartate to form carbamoyl aspartate and inorganic phosphate, the committed step in the de novo pyrimidine nucleotide biosynthesis pathway.
  Evidence for the pathway: by sequence model
Step 3 of 3: Dihydroorotase, gene pyrC (SSO0611), UniProt Q9UX05, EC 3.5.2.3
  (S)-dihydroorotate + H2O = N-carbamoyl-L-aspartate + H(+) [RHEA:24296]
  Cofactors: Zn(2+)
  Evidence for the pathway: by sequence model

Sub-pathway: orotate from (S)-dihydroorotate (NAD(+) route)
Step 1 of 1: Dihydroorotate dehydrogenase B (NAD(+)), catalytic subunit, gene pyrD (SSO0610), UniProt Q9UX04, EC 1.3.1.14
  (S)-dihydroorotate + NAD(+) = orotate + NADH + H(+) [RHEA:13513]
  Cofactors: FMN
  Location: Cytoplasm
  Function: Catalyzes the conversion of dihydroorotate to orotate with NAD(+) as electron acceptor.

Sub-pathway: UMP from orotate
Step 1 of 2: Orotate phosphoribosyltransferase, gene pyrE (SSO0615), UniProt Q9UX09, EC 2.4.2.10
  orotidine 5'-phosphate + diphosphate = orotate + 5-phospho-alpha-D-ribose 1-diphosphate [RHEA:10380]
  Cofactors: Mg(2+)
  Evidence for the pathway: by sequence model
Step 2 of 2: Orotidine 5'-phosphate decarboxylase, gene pyrF (SSO0616), UniProt Q9UX10, EC 4.1.1.23
  orotidine 5'-phosphate + H(+) = UMP + CO2 [RHEA:11596]
  Evidence for the pathway: by sequence model

Pathway: UMP biosynthesis via de novo pathway (pyrimidine metabolism) in Saccharolobus solfataricus (strain ATCC 35092 / DSM 1617 / JCM 11322 / P2) (Sulfolobus solfataricus).
